Current research indicates that periodontitis can induce neuroinflammation through multiple pathways, thereby promoting the onset and progression of neurodegenerative diseases
Integrated oral-gut microbiota therapy: a novel perspective on preventing bacterial translocation for systemic disease management. Jie Zhu, et al. Front Cell Infect Microbiol. 2025;15(NA). PMC12336206, F4

Current research indicates that periodontitis can induce neuroinflammation through multiple pathways, thereby promoting the onset and progression of neurodegenerative diseases. Oral pathogens primarily affect the central nervous system through three mechanisms: (1) systemic inflammatory pathways, (2) oral-gut-brain axis pathways, and (3) neural transmission pathways

Text mining of the figure suggests these Homo sapiens genes: IRF6, TLR1, TLR2, TLR3, TLR4, TLR5, TLR6, TLR7, TLR8, TLR9, TLR10, TNF, IL1A, IL1B, IL6
